Organism: Escherichia coli (strain K12)

Member: Ribulose-phosphate 3-epimerase, gene rpe (b3386), UniProt P0AG07, EC 5.1.3.1
  D-ribulose 5-phosphate = D-xylulose 5-phosphate [RHEA:13677] PMID:21402925
  Cofactors: Co(2+), Fe(2+), Mn(2+), Zn(2+)
  Function: Catalyzes the reversible epimerization of D-ribulose 5-phosphate to D-xylulose 5-phosphate.
  Evidence for the pathway: experimental (PMID:21402925)
Member: Probable epimerase SgcE, gene sgcE (b4301), UniProt P39362, EC 5.1.3.-
  Cofactors: Co(2+), Fe(2+), Mn(2+), Zn(2+)
  Function: Probable pentose-5-phosphate 3-epimerase.
  Evidence for the pathway: by similarity

Pathway: Carbohydrate degradation in Escherichia coli (strain K12).
